Reaction: S-adenosyl-L-homocysteine + (1H-indol-3-yl)-N-methylmethanamine + H(+) = S-adenosyl-L-methionine + 3-(aminomethyl)indole
Mass and charge balanced.
Compounds:
- S-adenosyl-L-homocysteine (MNXM1102167; chebi:57856), C14H20N6O5S, charge 0, SMILES NC1=NC=NC2=C1N=CN2[C@@H]1O[C@H](CSCC[C@H]([NH3+])C(=O)[O-])[C@@H](O)[C@H]1O
- (1H-indol-3-yl)-N-methylmethanamine (MNXM12399; chebi:136515), C10H13N2, charge 1, SMILES C[NH2+]CC1=CNC2=CC=CC=C12
- H(+) (MNXM1; mnx:PROTON), H, charge 1, SMILES [H+]
- S-adenosyl-L-methionine (MNXM1363767; chebi:59789), C15H23N6O5S, charge 1, SMILES C[S+](CC[C@H]([NH3+])C(=O)[O-])C[C@H]1O[C@@H](N2C=NC3=C2N=CN=C3N)[C@H](O)[C@@H]1O
- 3-(aminomethyl)indole (MNXM8101; chebi:136514), C9H11N2, charge 1, SMILES [NH3+]CC1=CNC2=CC=CC=C12

The same reaction in each source database:
- KEGG: S-Adenosyl-L-methionine + 3-(Aminomethyl)indole <=> S-Adenosyl-L-homocysteine + (1H-Indol-3-yl)-N-methylmethanamine
- MetaCyc: S-adenosyl-L-methionine + 3-(aminomethyl)indole => (1H-indol-3-yl)-N-methylmethanamine + S-adenosyl-L-homocysteine + H+
- Rhea: 3-(aminomethyl)indole + S-adenosyl-L-methionine = (1H-indol-3-yl)-N-methylmethanamine + S-adenosyl-L-homocysteine + H(+)
- ModelSEED: S-Adenosyl-L-methionine + 3-aminomethylindole = S-Adenosyl-homocysteine + H+ + MAMI

Names: S-adenosyl-L-methionine:3-(aminomethyl)indole N-methyltransferase; RXN-8686.c; 3-aminomethylindole N-methyltransferase
EC numbers: 2.1.1.-; 2.1.1.340 (3-aminomethylindole N-methyltransferase)
Source identifiers: KEGG R11698, MetaCyc RXN-8686, Rhea 52268, ModelSEED rxn25071
MetaNetX MNXR122425
